Fstl1 (MGI:MGI:102793)
Organism: Mus musculus
Type: Gene Ontology causal activity model

Annotated activities:
- Fstl1 acts causally upstream of or within hematopoietic stem cell homeostasis [PMID 26880577]